Gene list: MIP_FAMILY
Species: Arabidopsis thaliana
Database: PlantGSEA
Description: MIP family
Collection: other

Genes (37):
- AT1G52180 (Aquaporin-like superfamily protein)
- AT2G29870 (Aquaporin-like superfamily protein)
- BETA-TIP (beta-tonoplast intrinsic protein)
- BRX (DZC (Disease resistance/zinc finger/chromosome condensation-like region) domain containing protein)
- DELTA-TIP (delta tonoplast integral protein)
- GAMMA-TIP (gamma tonoplast intrinsic protein)
- NIP1;2 (NOD26-like intrinsic protein 1;2)
- NIP2;1 (NOD26-like intrinsic protein 2;1)
- NIP4;1 (NOD26-like intrinsic protein 4;1)
- NIP4;2 (NOD26-like intrinsic protein 4;2)
- NIP5;1 (NOD26-like intrinsic protein 5;1)
- NIP6;1 (NOD26-like intrinsic protein 6;1)
- NIP7;1 (NOD26-like intrinsic protein 7;1)
- NLM1 (NOD26-like major intrinsic protein 1)
- PIP1;4 (plasma membrane intrinsic protein 1;4)
- PIP1;5 (plasma membrane intrinsic protein 1;5)
- PIP1A (plasma membrane intrinsic protein 1A)
- PIP1B (plasma membrane intrinsic protein 1B)
- PIP1C (plasma membrane intrinsic protein 1C)
- PIP2;4 (plasma membrane intrinsic protein 2;4)
- PIP2;5 (plasma membrane intrinsic protein 2;5)
- PIP2;8 (plasma membrane intrinsic protein 2;8)
- PIP2A (plasma membrane intrinsic protein 2A)
- PIP2B (plasma membrane intrinsic protein 2)
- PIP2E (plasma membrane intrinsic protein 2E)
- PIP3 (plasma membrane intrinsic protein 3)
- RD28 (Aquaporin-like superfamily protein)
- SIP1;2 (Aquaporin-like superfamily protein)
- SIP1A (small and basic intrinsic protein 1A)
- SIP2;1 (small and basic intrinsic protein 2;1)
- TIP1;3 (tonoplast intrinsic protein 1;3)
- TIP2 (tonoplast intrinsic protein 2)
- TIP2;2 (tonoplast intrinsic protein 2;2)
- TIP2;3 (tonoplast intrinsic protein 2;3)
- TIP3;1 (Aquaporin-like superfamily protein)
- TIP4;1 (tonoplast intrinsic protein 4;1)
- TIP5;1 (tonoplast intrinsic protein 5;1)
